Organism: Mycobacterium leprae (strain TN)

Sub-pathway: D-glyceraldehyde 3-phosphate and acetaldehyde from 2-deoxy-alpha-D-ribose 1-phosphate
Step 2 of 2: Deoxyribose-phosphate aldolase, gene deoC (ML2451), UniProt Q9CB45, EC 4.1.2.4
  2-deoxy-D-ribose 5-phosphate = D-glyceraldehyde 3-phosphate + acetaldehyde [RHEA:12821]
  Location: Cytoplasm
  Function: Catalyzes a reversible aldol reaction between acetaldehyde and D-glyceraldehyde 3-phosphate to generate 2-deoxy-D-ribose 5-phosphate.
  Evidence for the pathway: by sequence model

Pathway: 2-deoxy-D-ribose 1-phosphate degradation (carbohydrate degradation) in Mycobacterium leprae (strain TN).
